Pathway figure: Osteogenic differentiation of periodontal membrane stem cells in inflammatory environments
Paper: Osteogenic differentiation of periodontal membrane stem cells in inflammatory environments. Shenghao Jin, et al. Open Life Sci. 2022;17(1):1240-1248. PMC9490861, F3
Automatic matches of the figure's words to Homo sapiens gene names (unchecked): TLR4, TLR1, TLR6, MYD88

Caption: Mechanism of Toll-like receptor TLR 4/nuclear factor NF-κB signaling pathway (Description: transmembrane receptor TLR4 can participate in the activation of signal pathways under inflammatory conditions. In LPS-mediated environment, TLR4 receptor activation decreased the expression of osteogenic markers, such as ALP, Runx, and OCN, activated NF-kB pathway, and downregulated the mRNA expression of osteogenic marker EphrinB2. All these make the osteogenic differentiation of PDLSCs inhibited. The activation of TLR1,4,6 can inhibit the activation of Akt and osteogenic differentiation of PDLSCs through Myd88- or TRIF-dependent signaling pathways. In addition, some studies have found that the inhibition of NF-kb pathway can be reversed by rutin, extracellular vesicles or astaxanthin).
